Possible Homo sapiens genes, matched automatically to the figure's text: SIRT2, SIRT1, MDM2, BAX, PARP1
Possible Mus musculus genes, matched automatically to the figure's text: Sirt2, Sirt1, Mdm2, Bax, Parp1

Caption: Accumulation and transcriptional activation of p53 occurs in response to a wide variety of insults such as DNA damage, oxidative stress, excitotoxicity, etc. p53 undergoes PTMs that critically control its stability and function, including phosphorylation, acetylation, ubiquitination, oxidation and others. Cellular stress affects the interaction between p53 and MDM2, an ubiquitin ligase responsible for p53 degradation. In parallel, transcriptional activity of p53 requires acetylation and/or phosphorylation that may promote cell death pathway through the activation of downstream targets (Bax, Puma, PARP1, Caspase 3, PGC-1α and others). HSPs (27 and 70) act as pro-survival signals by interacting with pro-apoptotic mediators and stabilizing p53 inactive form (p53/MDM2 complex).
Paper: ACTIVATION OF p53 IN DOWN SYNDROME AND IN THE Ts65Dn MOUSE BRAIN IS ASSOCIATED WITH A PRO-APOPTOTIC PHENOTYPE. Antonella Tramutola, et al. J Alzheimers Dis. ;52(1):359-371. PMC4968087, F7
Pathway figure: ACTIVATION OF p53 IN DOWN SYNDROME AND IN THE Ts65Dn MOUSE BRAIN IS ASSOCIATED WITH A PRO-APOPTOTIC PHENOTYPE
